# MetR regulon

Organism: Photobacterium profundum SS9
Source: RegPrecise 3
Regulator type: Transcription factor
Regulation mode: repressor (activator)
Size: 4 genes in 4 operons
Method: comparative genomics reconstruction; positions are relative to the first gene's start codon

Regulated operons:
Operon glyA
  Sites: ATGAAAATAATTCAT at -212 (score 5.5); ATGAATAAATTGTAA at -178 (score 4.1)
  glyA (PBPRA0795): Serine hydroxymethyltransferase (EC 2.1.2.1)
Operon metF
  Sites: TTGAAGTTTATGCAA at -160 (score 4.2); GTGAAAAAAATTCAT at -138 (score 4.8)
  metF (PBPRA0263): 5,10-methylenetetrahydrofolate reductase (EC 1.5.1.20)
Operon metE
  Sites: ATGAATATATTTAAT at -226 (score 4.8); ATTAGTTTTATTCAT at -106 (score 4.3)
  metE (PBPRA1379): 5-methyltetrahydropteroyltriglutamate--homocysteine methyltransferase (EC 2.1.1.14)
Operon metR
  Sites: ATGAATAAAACTAAT at -163 (score 4.3); ATTAAATATATTCAT at -43 (score 4.8)
  metR (PBPRA1378): Homocysteine-responsive transcriptional regulator of methionine metabolism, LysR family

Biological process: Methionine biosynthesis
Effector: Homocysteine
Regulator family: LysR
Regulator locus tag: PBPRA1378
Regulog: MetR - Vibrionales
